EC 2.3.2.8: arginyltransferase (BRENDA) (part 2 of 3)
Reaction: L-arginyl-tRNAArg + protein = tRNAArg + L-arginyl-[protein]

Brower, C.S.; Rosen, C.E.; Jones, R.H.; Wadas, B.C.; Piatkov, K.I.; Varshavsky, A. Liat1, an arginyltransferase-binding protein whose evolution among primates involved changes in the numbers of its 10-residue repeats (2014), Proc. Natl. Acad. Sci. USA, 111, E4936-E4945.
Organisms: Mus musculus
Natural substrates and products: L-arginyl-tRNAArg + protein -> tRNAArg + L-arginyl-[protein]
Substrates and products: Liat1 protein binds to the mouse Ate1 enzyme, but is apparently not arginylated by it
Subunits: x * 59000, SDS-PAGE
Molecular weight: 59000 Da (x * 59000, SDS-PAGE)
Cloning: expressed in Escherichia coli BL21(DE3) cells
Purification: Mono-S column chromatography
Names used: Arg-tRNA-protein transferase; Ate1; R-transferase

Jiang, Y.; Lee, J.; Lee, J.; Lee, J.; Kim, J.; Choi, W.; Yoo, Y.; Cha-Molstad, H.; Kim, B.; Kwon, Y.; Noh, S.; Kim, K.; Lee, M. The arginylation branch of the N-end rule pathway positively regulates cellular autophagic flux and clearance of proteotoxic proteins (2016), Autophagy, 12, 2197-2212 .
Organisms: Homo sapiens, Mus musculus
Protein: ATE1 (O95260) [Homo sapiens]; Ate1 (Q9Z2A5) [Mus musculus]
Natural substrates and products: the Arg/N-end rule-mediated autophagic flux regulator might be a direct substrate of ATE1, rather than UBR1 or UBR2 [Mus musculus, Homo sapiens]
Inhibitors (-): para-chloroamphetamine, PCA, a specific inhibitor of the arginylation branch of the pathway (Arg/N-end rule pathway). PCA significantly alters various biological pathways, including cellular responses to stress, nutrient, and DNA damage, which are also closely involved in modulation of autophagic responses. Treatment with para-chloroamphetamine (PCA) delays the fusion of autophagosomes with lysosomes and leads to the accumulation of autophagic markers. Analysis of PCA effects in wild-type and mutant (ubr1-/- ubr2-/-) HeLa cells. The direct targets of PCA are UBR1 and UBR2 proteins, not ATE1, an upstream component of the Arg/N-end rule pathway [Homo sapiens]; para-chloroamphetamine, PCA, a specific inhibitor of the arginylation branch of the pathway (Arg/N-end rule pathway). PCA significantly alters various biological pathways, including cellular responses to stress, nutrient, and DNA damage, which are also closely involved in modulation of autophagic responses. Treatment with para-chloroamphetamine (PCA) delays the fusion of autophagosomes with lysosomes and leads to the accumulation of autophagic markers. Analysis of PCA effects in wild-type and mutant (ubr1-/- ubr2-/-) MEFs. The direct targets of PCA are UBR1 and UBR2 proteins, not ATE1, an upstream component of the Arg/N-end rule pathway [Mus musculus]
Function: malfunction (blocking the Arg/N-end rule pathway significantly impaired the fusion of autophagosomes with lysosomes. The inhibition of the Arg/N-end rule pathway with para-chloroamphetamine (PCA) significantly elevates levels of MAPT and huntingtin aggregates, accompanied by increased numbers of LC3 and SQSTM1 puncta. Cells treated with the Arg/N-end rule inhibitor become more sensitized to proteotoxic stress-induced cytotoxicity. Treatment with PCA delays the fusion of autophagosomes with lysosomes and leads to the accumulation of autophagic markers) [Mus musculus]; malfunction (blocking the Arg/N-end rule pathway significantly impaired the fusion of autophagosomes with lysosomes. The inhibition of the Arg/N-end rule pathway with para-chloroamphetamine (PCA) significantly elevates levels of MAPT and huntingtin aggregates, accompanied by increased numbers of LC3 and SQSTM1 puncta. Cells treated with the Arg/N-end rule inhibitor become more sensitized to proteotoxic stress-induced cytotoxicity. Treatment with PCA delays the fusion of autophagosomes with lysosomes and leads to the accumulation of autophagic markers. The direct targets of PCA are UBR1 and UBR2 proteins, not ATE1, an upstream component of the Arg/N-end rule pathway) [Homo sapiens]; metabolism (the arginylation branch of the N-end rule pathway positively regulates cellular autophagic flux and clearance of proteotoxic proteins. In the Arg/N-end rule pathway, a main process, that generates a primary destabilizing residue, is the posttranslational conjugation of Arg to pro-N-degrons such as Asp, Glu, and oxidized Cys. This conjugation is solely mediated by ATE1-encoded Arg-tRNA-protein transferase. Arg/N-end rule pathway-dependent degradation of Arg-HSPA5 is a critical regulatory step for autophagosome maturation. Molecular mechanism of Arg/N-end rule dependent autophagic inhibition, oerview) [Mus musculus, Homo sapiens]; physiological function (the Arg/N-end rule pathway may function to actively protect cells from detrimental effects of cellular stresses, including proteotoxic protein accumulation, by positively regulating autophagic flux. Under endplasmic reticulum (ER) stress, ATE1-encoded Arg-tRNA-protein transferases carry out the N-terminal arginylation of the ER heat shock protein HSPA5 that initially targets cargo proteins, along with SQSTM1, to the autophagosome. At the late stage of autophagy, the proteasomal degradation of arginylated HSPA5 might function as a critical checkpoint for the proper progression of autophagic flux in the cells. N-terminal arginylation by ATE1 is usually sufficient for the recognition by UBR proteins and subsequent ubiquitination and degradation in the Arg/N-end rule pathway. The Arg/N-end rule-mediated autophagic flux regulator might be a direct substrate of ATE1, rather than UBR1 or UBR2) [Mus musculus, Homo sapiens]
Localisation: endoplasmic reticulum [Mus musculus, Homo sapiens]
Source tissue: embryonic fibroblast (MEF) [Mus musculus]; HeLa cell [Homo sapiens]
Names used: Arg-tRNA-protein transferase [Mus musculus, Homo sapiens]; Ate1 [Mus musculus, Homo sapiens]

Kim, E.; Kim, S.; Lee, J.H.; Kwon, Y.T.; Lee, M.J. Ablation of Arg-tRNA-protein transferases results in defective neural tube development (2016), BMB Rep., 49, 443-448 .
Organisms: Mus musculus
Protein: Ate1 (Q9Z2A5) (129SvEv/C57BL/6 Q9Z2A5)
Natural substrates and products: L-arginyl-tRNAArg + protein -> tRNAArg + L-arginyl-[protein]; L-arginyl-tRNAArg + protein; comment, then products: 129SvEv/C57BL/6 tRNAArg + L-arginyl-[protein]; L-arginyl-tRNAArg + RGS4 protein -> tRNAArg + L-arginyl-[RGS4 protein]; L-arginyl-tRNAArg + RGS4 protein; comment, then products: 129SvEv/C57BL/6 tRNAArg + L-arginyl-[RGS4 protein]
Substrates and products: L-arginyl-tRNAArg + protein -> tRNAArg + L-arginyl-[protein]; L-arginyl-tRNAArg + protein -> 129SvEv/C57BL/6 tRNAArg + L-arginyl-[protein]; L-arginyl-tRNAArg + RGS4 protein -> tRNAArg + L-arginyl-[RGS4 protein]; L-arginyl-tRNAArg + RGS4 protein -> 129SvEv/C57BL/6 tRNAArg + L-arginyl-[RGS4 protein]
Function: evolution ATE1 Arg-transferase is an evolutionarily conserved protein present in all eukaryotes from fungi to animals; malfunction ATE1-null mice show severe intracerebral hemorrhages and cystic space near the neural tubes. The ATE1-/- brain shows defective G-protein signaling. Reduced mitosis in ATE1-/- neuroepithelium and a significantly higher nitric oxide concentration in ATE1-/- brain are observed. In ATE1-null murine embryos, neural-tube genesis is severely defective, and this problem may be the primary cause of embryonic mortality of the mutant mice. ATE1 expression is more prominent in the embryonic brain and spinal cord than in the heart. ATE1-null embryonic brain shows stabilized regulators of G protein signaling (RGS) proteins, defective G protein signaling, and a higher concentration of NO. Proliferation of ATE1-/- neuroepithelial cells in the developing primary neural tube is significantly impaired. Stabilized RGS proteins in ATE1-null mice and reduced activities of downstream effectors, overview; metabolism the arginylation branch of the N-end rule pathway is a ubiquitin-mediated proteolytic system in which post-translational conjugation of Arg by ATE1-encoded Arg-tRNA-protein transferase to N-terminal Asp, Glu, or oxidized Cys residues generates essential degradation signals; physiological function ATE1 Arg-transferase is the key enzyme in the Arg/N-end rule pathway. ATE1 is required for degradation of regulators of G protein signaling (RGS) proteins and GPCR signaling, regulation, overview. Essential role of N-terminal arginylation in neural tube development. The crucial role of ATE1 in neural tube development is directly related to proper turn-over of the RGS4 protein, which participate in the oxygen-sensing mechanism in the cells. Degradation of the RGS4 protein by ATE1 is closely associated with the migration or differentiation of neural crest cells during embryogenesis. Neural crest cells migrate into the heart and vessels
Source tissue: brain; central nervous system; embryo; fibroblast MEFs; heart; expression of ATE1 is prominent in the developing brain and spinal cord, and this pattern overlaps with the migration path of neural stem cells; spinal cord
Variants: generation of ATE1-/- deletion mice. Genotyping of litter embryos at E14.5 retrieved from the ATE+/- intercross reveals no live homozygous mutants, indicating that the deletion of the ATE1 gene is lethal at midgestation. Defective neuronal-cell proliferation in the ATE1-null embryonic brain, overview
Names used: Arg-transferase; Arg-tRNA-protein transferase; Ate1

Kumar, A.; Birnbaum, M.; Patel, D.; Morgan, W.; Singh, J.; Barrientos, A.; Zhang, F. Posttranslational arginylation enzyme Ate1 affects DNA mutagenesis by regulating stress response (2016), Cell Death Dis., 7, e2378 .
Organisms: Homo sapiens, Mus musculus, Saccharomyces cerevisiae, Saccharomyces cerevisiae BY4741
Protein: ATE1 (O95260) [Homo sapiens]; Ate1 (Q9Z2A5) [Mus musculus]
Natural substrates and products: L-arginyl-tRNAArg + protein -> tRNAArg + L-arginyl-[protein] [Saccharomyces cerevisiae, Mus musculus, Homo sapiens, Saccharomyces cerevisiae BY4741]
Substrates and products: usage of DD-bta15-GFP assay for an 'in-lysate' reaction to examine arginylation activity in cell extracts [Saccharomyces cerevisiae, Mus musculus, Homo sapiens, Saccharomyces cerevisiae BY4741]
Function: evolution (eukaryotic systems including Saccharomyces cerevisiae (budding yeast), mouse cells, and human cells, all contain the evolutionarily conserved ATE1 gene) [Saccharomyces cerevisiae, Mus musculus, Homo sapiens]; malfunction (deletion or downregulation of the ATE1 gene disrupts typical stress responses by bypassing growth arrest and suppressing cell death events in the presence of disease-related stressing factors, including oxidative, heat, and osmotic stresses, as well as the exposure to heavy metals or radiation. Conversely, in wild-type cells responding to stress, there is an increase of cellular Ate1 protein level and arginylation activity. The faster growth rates of ate1DELTA mutant yeast in stressing condition compared to wild-type is likely caused by a lack of growth arrest) [Saccharomyces cerevisiae]; malfunction (knockout of ATE1 gene in MEFs significantly reduces apoptotic rates in the presence of microbial alkaloid toxin staurosporine (STS) compared to wild-type. Similar results are observed with a different stressor, CdCl2) [Mus musculus]; metabolism (link between Ate1 and a variety of diseases including cancer) [Saccharomyces cerevisiae, Mus musculus, Homo sapiens]; physiological function (arginyltransferase 1 (Ate1) mediates protein arginylation, a protein posttranslational modification (PTM) in eukaryotic cells. Ate1 is required to suppress mutation frequency in yeast and mammalian cells during DNA-damaging conditions such as ultraviolet irradiation. Ate1 and arginylation are upregulated during stress and are responsible for cell death, role of Ate1/arginylation in stress response, overview. Ate1 is essential for the suppression of mutagenesis during DNA-damaging stress. Growth arrest and cell death during stress could be interpreted as a mechanism to prevent incorporation of damaged genetic material or transmission of mutation to the subsequent generations) [Saccharomyces cerevisiae, Mus musculus, Homo sapiens]
Expression: up-regulated (Ate1 and arginylation are upregulated during stress and are responsible for cell death, stress is caused by e.g. H2O2, CdCl2, heat, high salt, or staurosporine, overview) [Mus musculus, Homo sapiens]; up-regulated (Ate1 and arginylation are upregulated during stress and are responsible for cell death, stress is caused by e.g. H2O2, CdCl2, heat, high salt, or staurosporine. In wild-type cells responding to stress, there is an increase of cellular Ate1 protein level and arginylation activity, overview. The increase of Ate1 protein directly promotes cell death in a manner dependent on its arginylation activity. The wild-type and ate1DELTA yeast are challenged with high-temperature conditions: at 40°C, a heat-stress temperature for yeast, the mutant ate1DELTA yeast grows significantly faster than the wild-type. Buut when these yeast cultures are transferred from 40°C to room temperature, a non-stressing temperature for recovery, similar numbers of colonies eventually form in both the ate1DELTA and wild-type yeast. This suggests that both yeast strains are equally viable, and their difference in growth at 40°C is mainly due to a difference in growth arrest) [Saccharomyces cerevisiae]
Source tissue: embryonic fibroblast (MEF) [Mus musculus]; foreskin fibroblast cell line [Homo sapiens]
Variants: malfunction (knockout of ATE1 gene in MEFs significantly reduces apoptotic rates in the presence of microbial alkaloid toxin staurosporine (STS) compared to wild-type. Similar results are observed with a different stressor, CdCl2) [Mus musculus]; generation of ate1 knockout fibroblasts [Homo sapiens]; knockout or knockdown of ATE1 decreasing cellular sensitivity towards stressing conditions, e.g. heat, high NaCl, or H2O2 [Saccharomyces cerevisiae]
Cloning: gene ate1, single copy gene [Saccharomyces cerevisiae, Mus musculus, Homo sapiens]
Names used: arginyltransferase 1 [Saccharomyces cerevisiae, Mus musculus, Homo sapiens]; Ate1 [Saccharomyces cerevisiae, Mus musculus, Homo sapiens]

Wang, J.; Pavlyk, I.; Vedula, P.; Sterling, S.; Leu, N.A.; Dong, D.W.; Kashina, A. Arginyltransferase ATE1 is targeted to the neuronal growth cones and regulates neurite outgrowth during brain development (2017), Dev. Biol., 430, 41-51 .
Organisms: Mus musculus
Protein: Ate1 (Q9Z2A5)
Natural substrates and products: L-arginyl-tRNAArg + beta-actin -> tRNAArg + L-arginyl-[beta-actin]; L-arginyl-tRNAArg + protein -> tRNAArg + L-arginyl-[protein]
Function: malfunction (conditional knockout mice with Ate1 deletion in the nervous system driven by Nestin promoter (Nes-Ate1 mice) are weaker than wild-type mice, resulting in low postnatal survival rates, and have abnormalities in the brain that suggest defects in neuronal migration. Cultured Ate1 knockout neurons show a reduction in the neurite outgrowth and the levels of doublecortin and F-actin in the growth cones. A lack of beta-actin arginylation leads to a marked reduction in growth cone spreading, accompanied by the corresponding decrease in the actin polymer. Nes-Ate1 mice develope to full term and are born at the expected about 25% ratio, with the body weight and appearance at birth indistinguishable from their wild-type littermates. However, these newborn mice are visibly less active than wild-type, easily pushed away by their littermates during feeding and show no inclination to explore the environment within days after birth. These newborns exhibit dramatically reduced growth in the first days of postnatal life, likely due to their inability to compete for the mother's milk with wild-type littermates. Complete Ate1 knockout mice die at E12.5-E14.5 during development); physiological function (protein arginylation mediated by arginyltransferase ATE1 is an emerging regulatory modification that consists of posttranslational tRNA-mediated addition of arginine to proteins. Arginyltransferase ATE1 regulates embryogenesis and actin cytoskeleton. Role of ATE1 in brain development and neuronal growth. Zipcode-mediated co-targeting of Ate1 and beta-actin mRNA leads to localized co-translational arginylation of beta-actin that drives the growth cone migration and neurite outgrowth. The mechanism that regulates neurite outgrowth during development via arginylation and potentially involves targeted cotranslational arginylation of beta-actin in the developing growth cones, overview. ATE1 is targeted to the tips of the growing neurites where it arginylates beta-actin)
Localisation: cell body; growth cone (Ate1 mRNA localized to the tips of the growth cones, likely due to zipcode-mediated targeting. Both ATE1 and arginylated beta-actin are localized at the growth cones); ATE1 prominently localizes to the growth cones, in addition to the cell bodies. The Ate1 mRNA sequence reveals the existence of putative zipcode-binding sequences involved in mRNA targeting to the cell periphery and local translation at the growth cones
Source tissue: brain
Variants: construction of a conditional mouse ATE1 knockout model (Ate1-floxed mice), phenotype, overview. Complete Ate1 knockout mice die at E12.5-E14.5 during development. Nes-Ate1 mice develope to full term and are born at the expected about 25% ratio, with the body weight and appearance at birth indistinguishable from their wild-type littermates. However, these newborn mice are visibly less active than wild-type, easily pushed away by their littermates during feeding and show no inclination to explore the environment within days after birth. These newborns exhibit dramatically reduced growth in the first days of postnatal life, likely due to their inability to compete for the mother's milk with wild-type littermates. Brain phenotypes, overview. Lack of arginylation causes defects in neurite outgrowth
Names used: Ate1

Domitrovic, T.; Fausto, A.; Silva, T.; Romanel, E.; Vaslin, M. Plant arginyltransferases (ATEs) (2017), Genet. Mol. Biol., 40, 253-260 .
Organisms: Arabidopsis thaliana, Chlamydomonas reinhardtii, Oryza sativa Japonica Group, Physcomitrium patens, Populus trichocarpa, Sorghum bicolor, Vitis vinifera
Protein: ATE1 (Q9ZT48) [Arabidopsis thaliana]; CHLRE_13g580600v5 (A0A2K3D0B7) [Chlamydomonas reinhardtii]; Os05g0446800 (Q688J5) [Oryza sativa Japonica Group]; LOC112280162 (A0A2K1KVV8) [Physcomitrium patens]; A0A2K1YWL5 [Populus trichocarpa]; SORBI_3009G156000 (C5YYU0) [Sorghum bicolor]; A0A438HA55 [Vitis vinifera]
Natural substrates and products: L-arginyl-tRNAArg + protein -> tRNAArg + L-arginyl-[protein] [Arabidopsis thaliana, Physcomitrium patens, Chlamydomonas reinhardtii, Populus trichocarpa, Sorghum bicolor, Vitis vinifera, Oryza sativa Japonica Group]
Substrates and products: L-arginyl-tRNAArg + EBP -> tRNAArg + L-arginyl-[EBP] (Pseudomonas syringae ethylene response factor 72 (EBP) is a putative substrate for ATE1) [Arabidopsis thaliana]; L-arginyl-tRNAArg + RIN4 -> tRNAArg + L-arginyl-[RIN4] (Pseudomonas syringae 1-interacting protein 4 (RIN4) is a putative substrate for ATE1) [Arabidopsis thaliana]; L-arginyl-tRNAArg + VRN2 -> tRNAArg + L-arginyl-[VRN2] (Pseudomonas syringae vernalization 2 protein (VRN2) is a putative substrate for ATE1) [Arabidopsis thaliana]; N-terminal Asp, Glu, or oxidized Cys on peptides and proteins are ATE substrates [Physcomitrium patens, Chlamydomonas reinhardtii, Populus trichocarpa, Sorghum bicolor, Vitis vinifera, Oryza sativa Japonica Group]; putative substrates of ATE are identified among Nt Met-Cys proteins. N-terminal Asp, Glu, or oxidized Cys on peptides and proteins are ATE substrates [Arabidopsis thaliana]
Function: evolution (plant ATEs and their evolutionary relationship with other ATEs, overview. Identification of two Arabidopsis thaliana Nt-amidases mediating recognition of tertiary destabilizing Nt-amino acids Asn and Gln have shown that the N-end rule pathway in plants is very similar to that in animals, highlighting a possible evolutionary common origin. But the steps related to protein degradation likely evolved after plant and animal divergence, as suggested by the differences in PRTs and UBR N-recognins. Plant evolutionary analysis has identified ATE orthologous genes from the green alga Chlamydomonas reinhardtii to angiosperms. In general, only one ATE gene is detected in a given plant species, with the two conserved ATE domains located at the N- and C-termini. Some species, such as Arabidopsis, Populus, and Sorghum, have experienced gene duplication) [Arabidopsis thaliana, Physcomitrium patens, Chlamydomonas reinhardtii, Populus trichocarpa, Sorghum bicolor, Vitis vinifera, Oryza sativa Japonica Group]; malfunction (the relative abundance of methylesterase 10 (MES10), nucleoside diphosphate kinase family protein (NDPK1), and two asparagine synthetases (ASNs) is augmented in ate1/ate2 mutants. Disrupted ATE1 in dls1 mutants shows an extremely slow age-dependent, dark-induced leaf senescence, phenotype. Double mutant for AtATE1 and AtATE2 (ate1.ate2) displays lost sensitivity to hormone abscisic acid and consequently uncontrolled seed germination and establishment. Arabidopsis ate1/ate2 or prt6 mutants cannot degrade ERFVII, and as a consequence show increased expression of hypoxia-responsive genes involved in fermentation and sugar consumption even under oxygen-rich conditions) [Arabidopsis thaliana]; metabolism (regulation of protein stability and/or degradation of misfolded and damaged proteins are essential cellular processes. A part of this regulation is mediated by the so-called N-end rule proteolytic pathway, which, in concert with the ubiquitin proteasome system (UPS), drives protein degradation depending on the N-terminal amino acid sequence. One important enzyme involved in this process is arginyl-t-RNA transferase, known as ATE. Great importance of the ATE/N-end rule pathway in regulating plant signaling. Plant development, seed germination, leaf morphology and responses to gas signaling in plants are among the processes affected by the ATE/N-end rule pathway. A signaling pathways in plants controlled by arginylation is that involving the ethylene responsive transcription factor VII (ERFVII)) [Physcomitrium patens, Chlamydomonas reinhardtii, Populus trichocarpa, Sorghum bicolor, Vitis vinifera, Oryza sativa Japonica Group]; metabolism (regulation of protein stability and/or degradation of misfolded and damaged proteins are essential cellular processes. A part of this regulation is mediated by the so-called N-end rule proteolytic pathway, which, in concert with the ubiquitin proteasome system (UPS), drives protein degradation depending on the N-terminal amino acid sequence. One important enzyme involved in this process is arginyl-t-RNA transferase, known as ATE. Great importance of the ATE/N-end rule pathway in regulating plant signaling. Plant development, seed germination, leaf morphology and responses to gas signaling in plants are among the processes affected by the ATE/N-end rule pathway. The N-recognin E3 ligase PRT6 and AtATE1 and AtATE2 are involved in seed germination controlled by abscisic acid. A signaling pathways in plants controlled by arginylation is that involving the ethylene responsive transcription factor VII (ERFVII)) [Arabidopsis thaliana]; ATE protein sequences contain two Pfam domains named ATE-N (PF04376) and ATE-C (PF04377), which are located at N- and C-termini, respectively [Arabidopsis thaliana, Physcomitrium patens, Chlamydomonas reinhardtii, Populus trichocarpa, Sorghum bicolor, Vitis vinifera, Oryza sativa Japonica Group]; physiological function (regulation of protein stability and/or degradation of misfolded and damaged proteins are essential cellular processes, proposed model of biological processes regulated by ATE arginylation in plants, overview. A part of this regulation is mediated by the so-called N-end rule proteolytic pathway, which, in concert with the ubiquitin proteasome system (UPS), drives protein degradation depending on the N-terminal amino acid sequence. One important enzyme involved in this process is arginyl-t-RNA transferase, known as ATE. This enzyme acts post-translationally by introducing an arginine residue at the N-terminus of specific protein targets to signal degradation via the UPS. Biological functions of plant ATE proteins, overview. Asp, Glu or oxidized Cys are ATE substrates, and the protein may become a substrate for E3 ligases following arginylation) [Physcomitrium patens]
Function: physiological function (regulation of protein stability and/or degradation of misfolded and damaged proteins are essential cellular processes, proposed model of biological processes regulated by ATE arginylation in plants, overview. A part of this regulation is mediated by the so-called N-end rule proteolytic pathway, which, in concert with the ubiquitin proteasome system (UPS), drives protein degradation depending on the N-terminal amino acid sequence. One important enzyme involved in this process is arginyl-t-RNA transferase, known as ATE. This enzyme acts post-translationally by introducing an arginine residue at the N-terminus of specific protein targets to signal degradation via the UPS. Biological functions of plant ATE proteins, overview. Asp, Glu, or oxidized Cys are ATE substrates, and the protein may become a substrate for E3 ligases following arginylation) [Vitis vinifera, Oryza sativa Japonica Group]; physiological function (regulation of protein stability and/or degradation of misfolded and damaged proteins are essential cellular processes, proposed model of biological processes regulated by ATE arginylation in plants, overview. A part of this regulation is mediated by the so-called N-end rule proteolytic pathway, which, in concert with the ubiquitin proteasome system (UPS), drives protein degradation depending on the N-terminal amino acid sequence. One important enzyme involved in this process is arginyl-t-RNA transferase, known as ATE. This enzyme acts post-translationally by introducing an arginine residue at the N-terminus of specific protein targets to signal degradation via the UPS. Biological functions of plant ATE proteins, overview. Asp, Glu, or oxidized Cys are ATE substrates, and the protein may become a substrate for E3 ligases following arginylation. In plants, ATE is not required for viability) [Chlamydomonas reinhardtii, Populus trichocarpa, Sorghum bicolor]; physiological function (regulation of protein stability and/or degradation of misfolded and damaged proteins are essential cellular processes, proposed model of biological processes regulated by ATE arginylation in plants, overview. A part of this regulation is mediated by the so-called N-end rule proteolytic pathway, which, in concert with the ubiquitin proteasome system (UPS), drives protein degradation depending on the N-terminal amino acid sequence. One important enzyme involved in this process is arginyl-t-RNA transferase, known as ATE. This enzyme acts post-translationally by introducing an arginine residue at the N-terminus of specific protein targets to signal degradation via the UPS. Biological functions of plant ATE proteins, overview. Asp, Glu, or oxidized Cys are ATE substrates, and the protein may become a substrate for E3 ligases following arginylation. In plants, ATE is not required for viability. The arginylation branch of the N-end rule pathway is also responsible for repressing expression of the meristempromoting brevipedicellus (BP) gene during leaf development, acting in a redundant way with the asymmetric leaves 1 (AS1) transcription factor complex, a known negative regulator of BP expression) [Arabidopsis thaliana]
Source tissue: meristem [Physcomitrium patens]; ATE protein abundance is spatially and temporally regulated by hormones and light and is highly abundant in meristematic cells [Physcomitrium patens]
Subunits: ATE protein sequences contain two Pfam domains named ATE-N (PF04376) and ATE-C (PF04377), which are located at N- and C-termini, respectively [Arabidopsis thaliana, Physcomitrium patens, Chlamydomonas reinhardtii, Populus trichocarpa, Sorghum bicolor, Vitis vinifera, Oryza sativa Japonica Group]
Cloning: gene ATE1 or At5g05700, sequence comparisons, phylogenetic analysis and domain location of ATE protein sequences among plant species [Arabidopsis thaliana]; gene ATE1_1, phylogenetic analysis and domain location of ATE protein sequences among plant species [Vitis vinifera]; gene CHLRE_13g580600v5, phylogenetic analysis and domain location of ATE protein sequences among plant species [Chlamydomonas reinhardtii]; gene Os05g0446800, phylogenetic analysis and domain location of ATE protein sequences among plant species [Oryza sativa Japonica Group]; gene PHYPA_004926, phylogenetic analysis and domain location of ATE protein sequences among plant species [Physcomitrium patens]; gene POPTR_010G190100, phylogenetic analysis and domain location of ATE protein sequences among plant species [Populus trichocarpa]; gene SORBI_3009G156000, phylogenetic analysis and domain location of ATE protein sequences among plant species [Sorghum bicolor]
Names used: arginyl-tRNA--protein transferase (UniProt) [Arabidopsis thaliana, Chlamydomonas reinhardtii, Populus trichocarpa, Sorghum bicolor, Vitis vinifera, Oryza sativa Japonica Group]; arginyl-tRNA-protein transferase (UniProt) [Physcomitrium patens]; ATE [Arabidopsis thaliana, Physcomitrium patens, Chlamydomonas reinhardtii, Populus trichocarpa, Sorghum bicolor, Vitis vinifera, Oryza sativa Japonica Group]; Ate1 [Arabidopsis thaliana, Physcomitrium patens, Chlamydomonas reinhardtii, Populus trichocarpa, Sorghum bicolor, Vitis vinifera, Oryza sativa Japonica Group]

Batsios, P.; Ishikawa-Ankerhold, H.C.; Roth, H.; Schleicher, M.; Wong, C.C.L.; Mueller-Taubenberger, A. Ate1-mediated posttranslational arginylation affects substrate adhesion and cell migration in Dictyostelium discoideum (2019), Mol. Biol. Cell, 30, 453-466 .
Organisms: Dictyostelium discoideum, Dictyostelium discoideum AX2-214
Protein: ate1 (Q55EI0) [Dictyostelium discoideum, Dictyostelium discoideum AX2-214]
Natural substrates and products: L-arginyl-tRNAArg + protein -> tRNAArg + L-arginyl-[protein] [Dictyostelium discoideum, Dictyostelium discoideum AX2-214]
Substrates and products: L-arginyl-tRNAArg + beta-actin -> tRNAArg + L-arginyl-[beta-actin] [Dictyostelium discoideum, Dictyostelium discoideum AX2-214]; identification of four arginylation sites in the most abundant actin isoform of Dictyostelium discoideum, in addition to arginylation sites in other actin isoforms and several actin-binding proteins [Dictyostelium discoideum, Dictyostelium discoideum AX2-214]
Function: evolution (the Dictyostelium discoideum genome encodes only one Ate1 family member, Ate1 (DdAte1)) [Dictyostelium discoideum]; malfunction (Ate1- null cells are almost completely lacking focal actin adhesion sites at the substrate-attached surface and are only weakly adhesive. In vitro polymerization assays with actin purified from ate1-null cells reveal a diminished polymerization capacity in comparixadson to wild-type actin. Chemotaxis of aggregation-competent ate1-/- null cells is impaired in three-dimensional compared with two-dimensional environments) [Dictyostelium discoideum]; GFP-tagged Ate1 rapidly relocates to sites of newly formed actin-rich protrusions [Dictyostelium discoideum]; physiological function (the highly conserved enzyme arginyl-tRNA-protein transferase (Ate1) mediates arginylation, a posttranslational modification that is only incompletely understood at its molexadcular level. Ate1-mediated posttranslational arginylation affects substrate adhesion and cell migration in Dictyostelium discoideum. Arginylation plays a crucial role in the regulation of cytoskeletal activities) [Dictyostelium discoideum]
Localisation: cytosol [Dictyostelium discoideum]; DdAte1-GFP localization in the cytosol and nucleus is more persistent than in transient pseudopodial protruxadsions. DdAte1-GFP expressing cells are measured in nuclei, cytosol, and lamellipodia. DdAte1-GFP is slightly more prominent in cortical protrusions than in the nucleus. Localization analysis of GFP-tagged Ate1, overview [Dictyostelium discoideum]; nucleus [Dictyostelium discoideum]
Source tissue: pseudopodium [Dictyostelium discoideum]
Variants: knockout of the gene encoding Ate1 and analysis of ate1- null cell phenotype, overview. Actin cytoskeleton dynamics by live-cell microscopy indicated significant changes in comparison to wild-type cells. In two-dimensional chemotaxis assays toward folate or cAMP, the motility of ate1-null cells is increased, while in three-dimensional chemoxadtaxis involving more confined conditions, the motility of ate1-null cells is significantly rexadduced. Actin isolated from ate1-null cells reveals different isoelectric properties and lower polymerization capacity in comparison to actin from wild-type [Dictyostelium discoideum]
Subunits: domain architecture of DdAte1 and structure comparisons, overview [Dictyostelium discoideum]
Cloning: gene ATE1, DNA and amino acid sequence determination and analysis, sequence comparisons and phylogenetic analysis, recombinant C-terminal GFP-tagged DdAte1 is transxadfected into Dictyostelium wild-type cells, it localizes to the cytosol and is enriched in the nucleus and pseudopodial protruxadsions [Dictyostelium discoideum]
Names used: arginyl-tRNA-protein transferase [Dictyostelium discoideum]; arginyltransferase 1 [Dictyostelium discoideum]; Ate1 [Dictyostelium discoideum]; DdAte1 [Dictyostelium discoideum]